The possible regulatory pathway of melanogesis activation
Identification of Differentially Expressed miRNAs between White and Black Hair Follicles by RNA-Sequencing in the Goat (Capra hircus). Zhenyang Wu, et al. Int J Mol Sci. 2014 Jun;15(6):9531-9545. PMC4100108, F4

Automatic matches of the figure's words to Homo sapiens gene names (unchecked): CTNNB1, DKK1, MITF, ASIP, MC1R
